GDB1 (SGD:S000006388)
Organism: Saccharomyces cerevisiae S288C
Type: Gene Ontology causal activity model

Annotated activities:
- GDB1 has 4-alpha-glucanotransferase activity [PMID 11094287]
- GDB1 has amylo-alpha-1,6-glucosidase activity [PMID 11094287]
- GDB1 acts in glycogen catabolic process [PMID 11094287]
Other statements:
- GDB1 (located in cytoplasm) [PMID 22842922]
- GDB1 (located in mitochondrion) [PMID 14576278]